XMP biosynthesis via salvage pathway in Escherichia coli O81 (strain ED1a)

Class: Purine metabolism

Sub-pathway: XMP from xanthine
Step 1 of 1: Xanthine-guanine phosphoribosyltransferase, gene gpt (ECED1_0272), UniProt B7MQ74, EC 2.4.2.-, 2.4.2.22
  guanine + 5-phospho-alpha-D-ribose 1-diphosphate => GMP + diphosphate [RHEA:25424]
  xanthine + 5-phospho-alpha-D-ribose 1-diphosphate => XMP + diphosphate [RHEA:10800]
  hypoxanthine + 5-phospho-alpha-D-ribose 1-diphosphate => IMP + diphosphate [RHEA:17973]
  Cofactors: Mg(2+)
  Location: Cell inner membrane; Peripheral membrane protein
  Function: Purine salvage pathway enzyme that catalyzes the transfer of the ribosyl-5-phosphate group from 5-phospho-alpha-D-ribose 1-diphosphate (PRPP) to the N9 position of the 6-oxopurines guanine and xanthine to form the corresponding ribonucleotides GMP (guanosine 5'-monophosphate) and XMP (xanthosine 5'-monophosphate), with the release of PPi. To a lesser extent, also acts on hypoxanthine.
  Evidence for the pathway: by sequence model
